FKBP6: innate immunity interactions
Curated in InnateDB. Organism: Homo sapiens.

- Ipo13 interacts with FKBP6 (physical association). two hybrid, PMID 27993670